Type: protein
Organism: Homo sapiens

Curated causal relations that act on it:
HTR1E (5-hydroxytryptamine receptor 1E) up-regulates the activity of [this protein] by binding.
  Evidence (PMID 31160049; Homo sapiens, HEK-293A cell; GPCR-Ga dataset): Here we systematically quantified ligand-induced interactions between 148 GPCRs and all 11 unique G alpha subunit C-termini. For each receptor, we probed chimeric G alpha subunit activation via a transforming growth factor-alpha (TGF alpha) shedding response in HEK293 cells lacking endogenous Gq/11- and G12/13- signaling.   We defined positive coupling if any member of the subfamily scored LogRAi ≥ -1 and negative coupling if all of the members scored LogRAi < -1 (Figure 3A-B). ROC analysis gives AUC = 0.78 (Figure S4A) when considering high-confidence known coupling data and suggested a threshold of LogRAi ≥ -1.0 for defining true couplings.   The score associated to this interaction has a LogRAi ≥ -1.0.

HTR1F (5-hydroxytryptamine receptor 1F) up-regulates the activity of [this protein] by binding.
  Evidence (PMID 31160049; Homo sapiens; GPCR-Ga dataset): Here we systematically quantified ligand-induced interactions between 148 GPCRs and all 11 unique G alpha subunit C-termini. For each receptor, we probed chimeric G alpha subunit activation via a transforming growth factor-alpha (TGF alpha) shedding response in HEK293 cells lacking endogenous Gq/11- and G12/13- signaling.   We defined positive coupling if any member of the subfamily scored LogRAi ≥ -1 and negative coupling if all of the members scored LogRAi < -1 (Figure 3A-B). ROC analysis gives AUC = 0.78 (Figure S4A) when considering high-confidence known coupling data and suggested a threshold of LogRAi ≥ -1.0 for defining true couplings.   The score associated to this interaction has a LogRAi ≥ -1.0.

HTR2A (5-hydroxytryptamine receptor 2A) up-regulates the activity of [this protein] by binding.
  Evidence (PMID 35302493; Homo sapiens, HEK-293A cell; Subtype(s): Gi1; Source: Bouvier; Cell line: HEK293T (Bouvier); % of 1' G protein subtype (GproteinDb merged): 23%): This study describes the development and validation of a genetically encoded ebBRET-based biosensor platform allowing live-cell mapping of GPCR-G protein coupling preferences covering 12 heterotrimeric G proteins. Profiling of 100 therapeutically relevant human GPCRs resulted in 1500 pathway-specific concentration-response curves and revealed a great diversity of coupling profiles ranging from exquisite selectivity to broad promiscuity.In our dataset, which is the first using unmodified GPCRs and Gα proteins (except for Gs), 29% of the receptors coupled to only one family, whereas others displayed more promiscuity by coupling to 2, 3, or 4 families (36%, 25%, and 10%, respectively).
  Evidence (PMID 31160049; Homo sapiens, HEK-293A cell; GPCR-Ga dataset): Here we systematically quantified ligand-induced interactions between 148 GPCRs and all 11 unique G alpha subunit C-termini. For each receptor, we probed chimeric G alpha subunit activation via a transforming growth factor-alpha (TGF alpha) shedding response in HEK293 cells lacking endogenous Gq/11- and G12/13- signaling.   We defined positive coupling if any member of the subfamily scored LogRAi ≥ -1 and negative coupling if all of the members scored LogRAi < -1 (Figure 3A-B). ROC analysis gives AUC = 0.78 (Figure S4A) when considering high-confidence known coupling data and suggested a threshold of LogRAi ≥ -1.0 for defining true couplings.   The score associated to this interaction has a LogRAi ≥ -1.0.

HTR2B (5-hydroxytryptamine receptor 2B) up-regulates the activity of [this protein] by binding.
  Evidence (PMID 31160049; Homo sapiens, HEK-293A cell; GPCR-Ga dataset): Here we systematically quantified ligand-induced interactions between 148 GPCRs and all 11 unique G alpha subunit C-termini. For each receptor, we probed chimeric G alpha subunit activation via a transforming growth factor-alpha (TGF alpha) shedding response in HEK293 cells lacking endogenous Gq/11- and G12/13- signaling.   We defined positive coupling if any member of the subfamily scored LogRAi ≥ -1 and negative coupling if all of the members scored LogRAi < -1 (Figure 3A-B). ROC analysis gives AUC = 0.78 (Figure S4A) when considering high-confidence known coupling data and suggested a threshold of LogRAi ≥ -1.0 for defining true couplings.   The score associated to this interaction has a LogRAi ≥ -1.0.

HTR2C (5-hydroxytryptamine receptor 2C) up-regulates the activity of [this protein] by binding.
  Evidence (PMID 31160049; Homo sapiens; GPCR-Ga dataset): Here we systematically quantified ligand-induced interactions between 148 GPCRs and all 11 unique G alpha subunit C-termini. For each receptor, we probed chimeric G alpha subunit activation via a transforming growth factor-alpha (TGF alpha) shedding response in HEK293 cells lacking endogenous Gq/11- and G12/13- signaling.   We defined positive coupling if any member of the subfamily scored LogRAi ≥ -1 and negative coupling if all of the members scored LogRAi < -1 (Figure 3A-B). ROC analysis gives AUC = 0.78 (Figure S4A) when considering high-confidence known coupling data and suggested a threshold of LogRAi ≥ -1.0 for defining true couplings.   The score associated to this interaction has a LogRAi ≥ -1.0.
  Evidence (PMID 35302493; Homo sapiens, HEK-293A cell; Subtype(s): Gi1; Source: Bouvier; Cell line: HEK293T (Bouvier); % of 1' G protein subtype (GproteinDb merged): 79%): This study describes the development and validation of a genetically encoded ebBRET-based biosensor platform allowing live-cell mapping of GPCR-G protein coupling preferences covering 12 heterotrimeric G proteins. Profiling of 100 therapeutically relevant human GPCRs resulted in 1500 pathway-specific concentration-response curves and revealed a great diversity of coupling profiles ranging from exquisite selectivity to broad promiscuity.In our dataset, which is the first using unmodified GPCRs and Gα proteins (except for Gs), 29% of the receptors coupled to only one family, whereas others displayed more promiscuity by coupling to 2, 3, or 4 families (36%, 25%, and 10%, respectively).

HTR4 (5-hydroxytryptamine receptor 4) up-regulates the activity of [this protein] by binding.
  Evidence (PMID 31160049; Homo sapiens, HEK-293A cell; GPCR-Ga dataset): Here we systematically quantified ligand-induced interactions between 148 GPCRs and all 11 unique G alpha subunit C-termini. For each receptor, we probed chimeric G alpha subunit activation via a transforming growth factor-alpha (TGF alpha) shedding response in HEK293 cells lacking endogenous Gq/11- and G12/13- signaling.   We defined positive coupling if any member of the subfamily scored LogRAi ≥ -1 and negative coupling if all of the members scored LogRAi < -1 (Figure 3A-B). ROC analysis gives AUC = 0.78 (Figure S4A) when considering high-confidence known coupling data and suggested a threshold of LogRAi ≥ -1.0 for defining true couplings.   The score associated to this interaction has a LogRAi ≥ -1.0.

HTR6 (5-hydroxytryptamine receptor 6) up-regulates the activity of [this protein] by binding.
  Evidence (PMID 31160049; Homo sapiens, HEK-293A cell; GPCR-Ga dataset): Here we systematically quantified ligand-induced interactions between 148 GPCRs and all 11 unique G alpha subunit C-termini. For each receptor, we probed chimeric G alpha subunit activation via a transforming growth factor-alpha (TGF alpha) shedding response in HEK293 cells lacking endogenous Gq/11- and G12/13- signaling.   We defined positive coupling if any member of the subfamily scored LogRAi ≥ -1 and negative coupling if all of the members scored LogRAi < -1 (Figure 3A-B). ROC analysis gives AUC = 0.78 (Figure S4A) when considering high-confidence known coupling data and suggested a threshold of LogRAi ≥ -1.0 for defining true couplings.   The score associated to this interaction has a LogRAi ≥ -1.0.

HTR7 (5-hydroxytryptamine receptor 7) up-regulates the activity of [this protein] by binding.
  Evidence (PMID 31160049; Homo sapiens, HEK-293A cell; GPCR-Ga dataset): Here we systematically quantified ligand-induced interactions between 148 GPCRs and all 11 unique G alpha subunit C-termini. For each receptor, we probed chimeric G alpha subunit activation via a transforming growth factor-alpha (TGF alpha) shedding response in HEK293 cells lacking endogenous Gq/11- and G12/13- signaling.   We defined positive coupling if any member of the subfamily scored LogRAi ≥ -1 and negative coupling if all of the members scored LogRAi < -1 (Figure 3A-B). ROC analysis gives AUC = 0.78 (Figure S4A) when considering high-confidence known coupling data and suggested a threshold of LogRAi ≥ -1.0 for defining true couplings.   The score associated to this interaction has a LogRAi ≥ -1.0.

LPAR (protein family: LPAR1, LPAR2, LPAR3) up-regulates [this protein] by binding.
  Evidence (PMID 12393875; Homo sapiens; inferred from 70% family members): We conclude that lpa(1) receptors couple to a g(i)-phosphoinositide 3-kinase-tiam1 pathway to activate rac.

LPAR1 (Lysophosphatidic acid receptor 1) up-regulates the activity of [this protein] by binding.
  Evidence (PMID 35302493; Homo sapiens, HEK-293A cell; Subtype(s): Gi1; Source: Bouvier; Cell line: HEK293T (Bouvier); % of 1' G protein subtype (GproteinDb merged): 100%): This study describes the development and validation of a genetically encoded ebBRET-based biosensor platform allowing live-cell mapping of GPCR-G protein coupling preferences covering 12 heterotrimeric G proteins. Profiling of 100 therapeutically relevant human GPCRs resulted in 1500 pathway-specific concentration-response curves and revealed a great diversity of coupling profiles ranging from exquisite selectivity to broad promiscuity.In our dataset, which is the first using unmodified GPCRs and Gα proteins (except for Gs), 29% of the receptors coupled to only one family, whereas others displayed more promiscuity by coupling to 2, 3, or 4 families (36%, 25%, and 10%, respectively).
  Evidence (PMID 31160049; Homo sapiens, HEK-293A cell; GPCR-Ga dataset): Here we systematically quantified ligand-induced interactions between 148 GPCRs and all 11 unique G alpha subunit C-termini. For each receptor, we probed chimeric G alpha subunit activation via a transforming growth factor-alpha (TGF alpha) shedding response in HEK293 cells lacking endogenous Gq/11- and G12/13- signaling.   We defined positive coupling if any member of the subfamily scored LogRAi ≥ -1 and negative coupling if all of the members scored LogRAi < -1 (Figure 3A-B). ROC analysis gives AUC = 0.78 (Figure S4A) when considering high-confidence known coupling data and suggested a threshold of LogRAi ≥ -1.0 for defining true couplings.   The score associated to this interaction has a LogRAi ≥ -1.0.

LPAR1 (Lysophosphatidic acid receptor 1) up-regulates [this protein] by binding.
  Evidence (PMID 12393875; Homo sapiens): We conclude that lpa(1) receptors couple to a g(i)-phosphoinositide 3-kinase-tiam1 pathway to activate rac.

LPAR2 (Lysophosphatidic acid receptor 2) up-regulates the activity of [this protein] by binding.
  Evidence (PMID 31160049; Homo sapiens, HEK-293A cell; GPCR-Ga dataset): Here we systematically quantified ligand-induced interactions between 148 GPCRs and all 11 unique G alpha subunit C-termini. For each receptor, we probed chimeric G alpha subunit activation via a transforming growth factor-alpha (TGF alpha) shedding response in HEK293 cells lacking endogenous Gq/11- and G12/13- signaling.   We defined positive coupling if any member of the subfamily scored LogRAi ≥ -1 and negative coupling if all of the members scored LogRAi < -1 (Figure 3A-B). ROC analysis gives AUC = 0.78 (Figure S4A) when considering high-confidence known coupling data and suggested a threshold of LogRAi ≥ -1.0 for defining true couplings.   The score associated to this interaction has a LogRAi ≥ -1.0.
  Evidence (PMID 35302493; Homo sapiens, HEK-293A cell; Subtype(s): Gi1; Source: Bouvier; Cell line: HEK293T (Bouvier); % of 1' G protein subtype (GproteinDb merged): 94%): This study describes the development and validation of a genetically encoded ebBRET-based biosensor platform allowing live-cell mapping of GPCR-G protein coupling preferences covering 12 heterotrimeric G proteins. Profiling of 100 therapeutically relevant human GPCRs resulted in 1500 pathway-specific concentration-response curves and revealed a great diversity of coupling profiles ranging from exquisite selectivity to broad promiscuity.In our dataset, which is the first using unmodified GPCRs and Gα proteins (except for Gs), 29% of the receptors coupled to only one family, whereas others displayed more promiscuity by coupling to 2, 3, or 4 families (36%, 25%, and 10%, respectively).

LPAR2 (Lysophosphatidic acid receptor 2) up-regulates [this protein] by binding.
  Evidence (PMID 11093753; Homo sapiens): Lysophosphatidic acid (lpa), a major g protein coupled receptor (gpcr)-activating ligand present in serum, elicits growth factor like responses by stimulating specific gpcrs coupled to heterotrimeric g proteins such as g(i), g(q), and g12/13. lpa2 also can couple to the gi/o, g12/13, and gqfamilies.
  Evidence (PMID 15856019; Homo sapiens): Lysophosphatidic acid (lpa), a major g protein coupled receptor (gpcr)-activating ligand present in serum, elicits growth factor like responses by stimulating specific gpcrs coupled to heterotrimeric g proteins such as g(i), g(q), and g12/13. Lpa2also can couple to the gi/o, g12/13, and gqfamilies.

LPAR3 (Lysophosphatidic acid receptor 3) up-regulates [this protein] by binding.
  Evidence (PMID 11093753; Homo sapiens): Lpa3 can couple to gi/o

LPAR3 (Lysophosphatidic acid receptor 3) up-regulates the activity of [this protein] by binding.
  Evidence (PMID 31160049; Homo sapiens, HEK-293A cell; GPCR-Ga dataset): Here we systematically quantified ligand-induced interactions between 148 GPCRs and all 11 unique G alpha subunit C-termini. For each receptor, we probed chimeric G alpha subunit activation via a transforming growth factor-alpha (TGF alpha) shedding response in HEK293 cells lacking endogenous Gq/11- and G12/13- signaling.   We defined positive coupling if any member of the subfamily scored LogRAi ≥ -1 and negative coupling if all of the members scored LogRAi < -1 (Figure 3A-B). ROC analysis gives AUC = 0.78 (Figure S4A) when considering high-confidence known coupling data and suggested a threshold of LogRAi ≥ -1.0 for defining true couplings.   The score associated to this interaction has a LogRAi ≥ -1.0.

LPAR4 (Lysophosphatidic acid receptor 4) up-regulates the activity of [this protein] by binding.
  Evidence (PMID 31160049; Homo sapiens, HEK-293A cell; GPCR-Ga dataset): Here we systematically quantified ligand-induced interactions between 148 GPCRs and all 11 unique G alpha subunit C-termini. For each receptor, we probed chimeric G alpha subunit activation via a transforming growth factor-alpha (TGF alpha) shedding response in HEK293 cells lacking endogenous Gq/11- and G12/13- signaling.   We defined positive coupling if any member of the subfamily scored LogRAi ≥ -1 and negative coupling if all of the members scored LogRAi < -1 (Figure 3A-B). ROC analysis gives AUC = 0.78 (Figure S4A) when considering high-confidence known coupling data and suggested a threshold of LogRAi ≥ -1.0 for defining true couplings.   The score associated to this interaction has a LogRAi ≥ -1.0.

LPAR5 (Lysophosphatidic acid receptor 5) up-regulates the activity of [this protein] by binding.
  Evidence (PMID 31160049; Homo sapiens, HEK-293A cell; GPCR-Ga dataset): Here we systematically quantified ligand-induced interactions between 148 GPCRs and all 11 unique G alpha subunit C-termini. For each receptor, we probed chimeric G alpha subunit activation via a transforming growth factor-alpha (TGF alpha) shedding response in HEK293 cells lacking endogenous Gq/11- and G12/13- signaling.   We defined positive coupling if any member of the subfamily scored LogRAi ≥ -1 and negative coupling if all of the members scored LogRAi < -1 (Figure 3A-B). ROC analysis gives AUC = 0.78 (Figure S4A) when considering high-confidence known coupling data and suggested a threshold of LogRAi ≥ -1.0 for defining true couplings.   The score associated to this interaction has a LogRAi ≥ -1.0.

LPAR6 (Lysophosphatidic acid receptor 6) up-regulates the activity of [this protein] by binding.
  Evidence (PMID 31160049; Homo sapiens, HEK-293A cell; GPCR-Ga dataset): Here we systematically quantified ligand-induced interactions between 148 GPCRs and all 11 unique G alpha subunit C-termini. For each receptor, we probed chimeric G alpha subunit activation via a transforming growth factor-alpha (TGF alpha) shedding response in HEK293 cells lacking endogenous Gq/11- and G12/13- signaling.   We defined positive coupling if any member of the subfamily scored LogRAi ≥ -1 and negative coupling if all of the members scored LogRAi < -1 (Figure 3A-B). ROC analysis gives AUC = 0.78 (Figure S4A) when considering high-confidence known coupling data and suggested a threshold of LogRAi ≥ -1.0 for defining true couplings.   The score associated to this interaction has a LogRAi ≥ -1.0.

LTB4R (Leukotriene B4 receptor 1) up-regulates the activity of [this protein] by binding.
  Evidence (PMID 31160049; Homo sapiens, HEK-293A cell; GPCR-Ga dataset): Here we systematically quantified ligand-induced interactions between 148 GPCRs and all 11 unique G alpha subunit C-termini. For each receptor, we probed chimeric G alpha subunit activation via a transforming growth factor-alpha (TGF alpha) shedding response in HEK293 cells lacking endogenous Gq/11- and G12/13- signaling.   We defined positive coupling if any member of the subfamily scored LogRAi ≥ -1 and negative coupling if all of the members scored LogRAi < -1 (Figure 3A-B). ROC analysis gives AUC = 0.78 (Figure S4A) when considering high-confidence known coupling data and suggested a threshold of LogRAi ≥ -1.0 for defining true couplings.   The score associated to this interaction has a LogRAi ≥ -1.0.
  Evidence (PMID 35302493; Homo sapiens, HEK-293A cell; Subtype(s): Gi1; Source: Bouvier; Cell line: HEK293T (Bouvier); % of 1' G protein subtype (GproteinDb merged): 99%): This study describes the development and validation of a genetically encoded ebBRET-based biosensor platform allowing live-cell mapping of GPCR-G protein coupling preferences covering 12 heterotrimeric G proteins. Profiling of 100 therapeutically relevant human GPCRs resulted in 1500 pathway-specific concentration-response curves and revealed a great diversity of coupling profiles ranging from exquisite selectivity to broad promiscuity.In our dataset, which is the first using unmodified GPCRs and Gα proteins (except for Gs), 29% of the receptors coupled to only one family, whereas others displayed more promiscuity by coupling to 2, 3, or 4 families (36%, 25%, and 10%, respectively).

LTB4R2 (Leukotriene B4 receptor 2) up-regulates the activity of [this protein] by binding.
  Evidence (PMID 31160049; Homo sapiens, HEK-293A cell; GPCR-Ga dataset): Here we systematically quantified ligand-induced interactions between 148 GPCRs and all 11 unique G alpha subunit C-termini. For each receptor, we probed chimeric G alpha subunit activation via a transforming growth factor-alpha (TGF alpha) shedding response in HEK293 cells lacking endogenous Gq/11- and G12/13- signaling.   We defined positive coupling if any member of the subfamily scored LogRAi ≥ -1 and negative coupling if all of the members scored LogRAi < -1 (Figure 3A-B). ROC analysis gives AUC = 0.78 (Figure S4A) when considering high-confidence known coupling data and suggested a threshold of LogRAi ≥ -1.0 for defining true couplings.   The score associated to this interaction has a LogRAi ≥ -1.0.
  Evidence (PMID 35302493; Homo sapiens, HEK-293A cell; Subtype(s): Gi1; Source: Bouvier; Cell line: HEK293T (Bouvier); % of 1' G protein subtype (GproteinDb merged): 100%): This study describes the development and validation of a genetically encoded ebBRET-based biosensor platform allowing live-cell mapping of GPCR-G protein coupling preferences covering 12 heterotrimeric G proteins. Profiling of 100 therapeutically relevant human GPCRs resulted in 1500 pathway-specific concentration-response curves and revealed a great diversity of coupling profiles ranging from exquisite selectivity to broad promiscuity.In our dataset, which is the first using unmodified GPCRs and Gα proteins (except for Gs), 29% of the receptors coupled to only one family, whereas others displayed more promiscuity by coupling to 2, 3, or 4 families (36%, 25%, and 10%, respectively).

MC4R (Melanocortin receptor 4) up-regulates the activity of [this protein] by binding.
  Evidence (PMID 31160049; Homo sapiens, HEK-293A cell; GPCR-Ga dataset): Here we systematically quantified ligand-induced interactions between 148 GPCRs and all 11 unique G alpha subunit C-termini. For each receptor, we probed chimeric G alpha subunit activation via a transforming growth factor-alpha (TGF alpha) shedding response in HEK293 cells lacking endogenous Gq/11- and G12/13- signaling.   We defined positive coupling if any member of the subfamily scored LogRAi ≥ -1 and negative coupling if all of the members scored LogRAi < -1 (Figure 3A-B). ROC analysis gives AUC = 0.78 (Figure S4A) when considering high-confidence known coupling data and suggested a threshold of LogRAi ≥ -1.0 for defining true couplings.   The score associated to this interaction has a LogRAi ≥ -1.0.

MC5R (Melanocortin receptor 5) up-regulates the activity of [this protein] by binding.
  Evidence (PMID 31160049; Homo sapiens, HEK-293A cell; GPCR-Ga dataset): Here we systematically quantified ligand-induced interactions between 148 GPCRs and all 11 unique G alpha subunit C-termini. For each receptor, we probed chimeric G alpha subunit activation via a transforming growth factor-alpha (TGF alpha) shedding response in HEK293 cells lacking endogenous Gq/11- and G12/13- signaling.   We defined positive coupling if any member of the subfamily scored LogRAi ≥ -1 and negative coupling if all of the members scored LogRAi < -1 (Figure 3A-B). ROC analysis gives AUC = 0.78 (Figure S4A) when considering high-confidence known coupling data and suggested a threshold of LogRAi ≥ -1.0 for defining true couplings.   The score associated to this interaction has a LogRAi ≥ -1.0.

MCHR1 (Melanin-concentrating hormone receptor 1) up-regulates the activity of [this protein] by binding.
  Evidence (PMID 31160049; Homo sapiens, HEK-293A cell; GPCR-Ga dataset): Here we systematically quantified ligand-induced interactions between 148 GPCRs and all 11 unique G alpha subunit C-termini. For each receptor, we probed chimeric G alpha subunit activation via a transforming growth factor-alpha (TGF alpha) shedding response in HEK293 cells lacking endogenous Gq/11- and G12/13- signaling.   We defined positive coupling if any member of the subfamily scored LogRAi ≥ -1 and negative coupling if all of the members scored LogRAi < -1 (Figure 3A-B). ROC analysis gives AUC = 0.78 (Figure S4A) when considering high-confidence known coupling data and suggested a threshold of LogRAi ≥ -1.0 for defining true couplings.   The score associated to this interaction has a LogRAi ≥ -1.0.

MCHR2 (Melanin-concentrating hormone receptor 2) up-regulates the activity of [this protein] by binding.
  Evidence (PMID 31160049; Homo sapiens, HEK-293A cell; GPCR-Ga dataset): Here we systematically quantified ligand-induced interactions between 148 GPCRs and all 11 unique G alpha subunit C-termini. For each receptor, we probed chimeric G alpha subunit activation via a transforming growth factor-alpha (TGF alpha) shedding response in HEK293 cells lacking endogenous Gq/11- and G12/13- signaling.   We defined positive coupling if any member of the subfamily scored LogRAi ≥ -1 and negative coupling if all of the members scored LogRAi < -1 (Figure 3A-B). ROC analysis gives AUC = 0.78 (Figure S4A) when considering high-confidence known coupling data and suggested a threshold of LogRAi ≥ -1.0 for defining true couplings.   The score associated to this interaction has a LogRAi ≥ -1.0.

MLNR (Motilin receptor) up-regulates the activity of [this protein] by binding.
  Evidence (PMID 31160049; Homo sapiens, HEK-293A cell; GPCR-Ga dataset): Here we systematically quantified ligand-induced interactions between 148 GPCRs and all 11 unique G alpha subunit C-termini. For each receptor, we probed chimeric G alpha subunit activation via a transforming growth factor-alpha (TGF alpha) shedding response in HEK293 cells lacking endogenous Gq/11- and G12/13- signaling.   We defined positive coupling if any member of the subfamily scored LogRAi ≥ -1 and negative coupling if all of the members scored LogRAi < -1 (Figure 3A-B). ROC analysis gives AUC = 0.78 (Figure S4A) when considering high-confidence known coupling data and suggested a threshold of LogRAi ≥ -1.0 for defining true couplings.   The score associated to this interaction has a LogRAi ≥ -1.0.

MRGPRD (Mas-related G protein-coupled receptor member D) up-regulates the activity of [this protein] by binding.
  Evidence (PMID 33886554; Homo sapiens, HOSE cell; Subtype(s): Gi1; Source: Lambert; Cell line: HEK293 (Lambert); % of 1' G protein subtype (GproteinDb merged): 100%): Using this threshold G protein coupling was detected for 22 of the 48 receptors and 48 of the 240 pairings in our sample (Fig 3; S1 File). We detected constitutive coupling of 18 receptors to Gi1, 8 receptors to Gs, 6 receptors to Gq, 7 receptors to G13, and 9 receptors to G15. Of the 22 profiled receptors 11 are annotated for G protein coupling in the IUPHAR Guide to Pharmacology (GtoPdb), and within this set there was excellent agreement between our results and annotated coupling

MRGPRX1 (Mas-related G protein-coupled receptor member X1) up-regulates the activity of [this protein] by binding.
  Evidence (PMID 31160049; Homo sapiens, HEK-293A cell; GPCR-Ga dataset): Here we systematically quantified ligand-induced interactions between 148 GPCRs and all 11 unique G alpha subunit C-termini. For each receptor, we probed chimeric G alpha subunit activation via a transforming growth factor-alpha (TGF alpha) shedding response in HEK293 cells lacking endogenous Gq/11- and G12/13- signaling.   We defined positive coupling if any member of the subfamily scored LogRAi ≥ -1 and negative coupling if all of the members scored LogRAi < -1 (Figure 3A-B). ROC analysis gives AUC = 0.78 (Figure S4A) when considering high-confidence known coupling data and suggested a threshold of LogRAi ≥ -1.0 for defining true couplings.   The score associated to this interaction has a LogRAi ≥ -1.0.

MRGPRX2 (Mas-related G protein-coupled receptor member X2) up-regulates the activity of [this protein] by binding.
  Evidence (PMID 31160049; Homo sapiens, HEK-293A cell; GPCR-Ga dataset): Here we systematically quantified ligand-induced interactions between 148 GPCRs and all 11 unique G alpha subunit C-termini. For each receptor, we probed chimeric G alpha subunit activation via a transforming growth factor-alpha (TGF alpha) shedding response in HEK293 cells lacking endogenous Gq/11- and G12/13- signaling.   We defined positive coupling if any member of the subfamily scored LogRAi ≥ -1 and negative coupling if all of the members scored LogRAi < -1 (Figure 3A-B). ROC analysis gives AUC = 0.78 (Figure S4A) when considering high-confidence known coupling data and suggested a threshold of LogRAi ≥ -1.0 for defining true couplings.   The score associated to this interaction has a LogRAi ≥ -1.0.

MTNR1A (Melatonin receptor type 1A) up-regulates the activity of [this protein] by binding.
  Evidence (PMID 31160049; Homo sapiens, HEK-293A cell; GPCR-Ga dataset): Here we systematically quantified ligand-induced interactions between 148 GPCRs and all 11 unique G alpha subunit C-termini. For each receptor, we probed chimeric G alpha subunit activation via a transforming growth factor-alpha (TGF alpha) shedding response in HEK293 cells lacking endogenous Gq/11- and G12/13- signaling.   We defined positive coupling if any member of the subfamily scored LogRAi ≥ -1 and negative coupling if all of the members scored LogRAi < -1 (Figure 3A-B). ROC analysis gives AUC = 0.78 (Figure S4A) when considering high-confidence known coupling data and suggested a threshold of LogRAi ≥ -1.0 for defining true couplings.   The score associated to this interaction has a LogRAi ≥ -1.0.
  Evidence (PMID 35302493; Homo sapiens, HEK-293A cell; Subtype(s): Gi1; Source: Bouvier; Cell line: HEK293T (Bouvier); % of 1' G protein subtype (GproteinDb merged): 100%): This study describes the development and validation of a genetically encoded ebBRET-based biosensor platform allowing live-cell mapping of GPCR-G protein coupling preferences covering 12 heterotrimeric G proteins. Profiling of 100 therapeutically relevant human GPCRs resulted in 1500 pathway-specific concentration-response curves and revealed a great diversity of coupling profiles ranging from exquisite selectivity to broad promiscuity.In our dataset, which is the first using unmodified GPCRs and Gα proteins (except for Gs), 29% of the receptors coupled to only one family, whereas others displayed more promiscuity by coupling to 2, 3, or 4 families (36%, 25%, and 10%, respectively).

MTNR1B (Melatonin receptor type 1B) up-regulates the activity of [this protein] by binding.
  Evidence (PMID 31160049; Homo sapiens, HEK-293A cell; GPCR-Ga dataset): Here we systematically quantified ligand-induced interactions between 148 GPCRs and all 11 unique G alpha subunit C-termini. For each receptor, we probed chimeric G alpha subunit activation via a transforming growth factor-alpha (TGF alpha) shedding response in HEK293 cells lacking endogenous Gq/11- and G12/13- signaling.   We defined positive coupling if any member of the subfamily scored LogRAi ≥ -1 and negative coupling if all of the members scored LogRAi < -1 (Figure 3A-B). ROC analysis gives AUC = 0.78 (Figure S4A) when considering high-confidence known coupling data and suggested a threshold of LogRAi ≥ -1.0 for defining true couplings.   The score associated to this interaction has a LogRAi ≥ -1.0.
  Evidence (PMID 35302493; Homo sapiens, HEK-293A cell; Subtype(s): Gi1; Source: Bouvier; Cell line: HEK293T (Bouvier); % of 1' G protein subtype (GproteinDb merged): 100%): This study describes the development and validation of a genetically encoded ebBRET-based biosensor platform allowing live-cell mapping of GPCR-G protein coupling preferences covering 12 heterotrimeric G proteins. Profiling of 100 therapeutically relevant human GPCRs resulted in 1500 pathway-specific concentration-response curves and revealed a great diversity of coupling profiles ranging from exquisite selectivity to broad promiscuity.In our dataset, which is the first using unmodified GPCRs and Gα proteins (except for Gs), 29% of the receptors coupled to only one family, whereas others displayed more promiscuity by coupling to 2, 3, or 4 families (36%, 25%, and 10%, respectively).

NMBR (Neuromedin-B receptor) up-regulates the activity of [this protein] by binding.
  Evidence (PMID 31160049; Homo sapiens, HEK-293A cell; GPCR-Ga dataset): Here we systematically quantified ligand-induced interactions between 148 GPCRs and all 11 unique G alpha subunit C-termini. For each receptor, we probed chimeric G alpha subunit activation via a transforming growth factor-alpha (TGF alpha) shedding response in HEK293 cells lacking endogenous Gq/11- and G12/13- signaling.   We defined positive coupling if any member of the subfamily scored LogRAi ≥ -1 and negative coupling if all of the members scored LogRAi < -1 (Figure 3A-B). ROC analysis gives AUC = 0.78 (Figure S4A) when considering high-confidence known coupling data and suggested a threshold of LogRAi ≥ -1.0 for defining true couplings.   The score associated to this interaction has a LogRAi ≥ -1.0.

NMUR2 (Neuromedin-U receptor 2) up-regulates the activity of [this protein] by binding.
  Evidence (PMID 31160049; Homo sapiens, HEK-293A cell; GPCR-Ga dataset): Here we systematically quantified ligand-induced interactions between 148 GPCRs and all 11 unique G alpha subunit C-termini. For each receptor, we probed chimeric G alpha subunit activation via a transforming growth factor-alpha (TGF alpha) shedding response in HEK293 cells lacking endogenous Gq/11- and G12/13- signaling.   We defined positive coupling if any member of the subfamily scored LogRAi ≥ -1 and negative coupling if all of the members scored LogRAi < -1 (Figure 3A-B). ROC analysis gives AUC = 0.78 (Figure S4A) when considering high-confidence known coupling data and suggested a threshold of LogRAi ≥ -1.0 for defining true couplings.   The score associated to this interaction has a LogRAi ≥ -1.0.

NPBWR1 (Neuropeptides B/W receptor type 1) up-regulates the activity of [this protein] by binding.
  Evidence (PMID 31160049; Homo sapiens, HEK-293A cell; GPCR-Ga dataset): Here we systematically quantified ligand-induced interactions between 148 GPCRs and all 11 unique G alpha subunit C-termini. For each receptor, we probed chimeric G alpha subunit activation via a transforming growth factor-alpha (TGF alpha) shedding response in HEK293 cells lacking endogenous Gq/11- and G12/13- signaling.   We defined positive coupling if any member of the subfamily scored LogRAi ≥ -1 and negative coupling if all of the members scored LogRAi < -1 (Figure 3A-B). ROC analysis gives AUC = 0.78 (Figure S4A) when considering high-confidence known coupling data and suggested a threshold of LogRAi ≥ -1.0 for defining true couplings.   The score associated to this interaction has a LogRAi ≥ -1.0.

NPFFR1 (Neuropeptide FF receptor 1) up-regulates the activity of [this protein] by binding.
  Evidence (PMID 31160049; Homo sapiens, HEK-293A cell; GPCR-Ga dataset): Here we systematically quantified ligand-induced interactions between 148 GPCRs and all 11 unique G alpha subunit C-termini. For each receptor, we probed chimeric G alpha subunit activation via a transforming growth factor-alpha (TGF alpha) shedding response in HEK293 cells lacking endogenous Gq/11- and G12/13- signaling.   We defined positive coupling if any member of the subfamily scored LogRAi ≥ -1 and negative coupling if all of the members scored LogRAi < -1 (Figure 3A-B). ROC analysis gives AUC = 0.78 (Figure S4A) when considering high-confidence known coupling data and suggested a threshold of LogRAi ≥ -1.0 for defining true couplings.   The score associated to this interaction has a LogRAi ≥ -1.0.
  Evidence (PMID 35302493; Homo sapiens, HEK-293A cell; Subtype(s): Gi1; Source: Bouvier; Cell line: HEK293T (Bouvier); % of 1' G protein subtype (GproteinDb merged): 85%): This study describes the development and validation of a genetically encoded ebBRET-based biosensor platform allowing live-cell mapping of GPCR-G protein coupling preferences covering 12 heterotrimeric G proteins. Profiling of 100 therapeutically relevant human GPCRs resulted in 1500 pathway-specific concentration-response curves and revealed a great diversity of coupling profiles ranging from exquisite selectivity to broad promiscuity.In our dataset, which is the first using unmodified GPCRs and Gα proteins (except for Gs), 29% of the receptors coupled to only one family, whereas others displayed more promiscuity by coupling to 2, 3, or 4 families (36%, 25%, and 10%, respectively).

NPFFR2 (Neuropeptide FF receptor 2) up-regulates the activity of [this protein] by binding.
  Evidence (PMID 31160049; Homo sapiens; GPCR-Ga dataset): Here we systematically quantified ligand-induced interactions between 148 GPCRs and all 11 unique G alpha subunit C-termini. For each receptor, we probed chimeric G alpha subunit activation via a transforming growth factor-alpha (TGF alpha) shedding response in HEK293 cells lacking endogenous Gq/11- and G12/13- signaling.   We defined positive coupling if any member of the subfamily scored LogRAi ≥ -1 and negative coupling if all of the members scored LogRAi < -1 (Figure 3A-B). ROC analysis gives AUC = 0.78 (Figure S4A) when considering high-confidence known coupling data and suggested a threshold of LogRAi ≥ -1.0 for defining true couplings.   The score associated to this interaction has a LogRAi ≥ -1.0.
  Evidence (PMID 35302493; Homo sapiens, HEK-293A cell; Subtype(s): Gi1; Source: Bouvier; Cell line: HEK293T (Bouvier); % of 1' G protein subtype (GproteinDb merged): 84%): This study describes the development and validation of a genetically encoded ebBRET-based biosensor platform allowing live-cell mapping of GPCR-G protein coupling preferences covering 12 heterotrimeric G proteins. Profiling of 100 therapeutically relevant human GPCRs resulted in 1500 pathway-specific concentration-response curves and revealed a great diversity of coupling profiles ranging from exquisite selectivity to broad promiscuity.In our dataset, which is the first using unmodified GPCRs and Gα proteins (except for Gs), 29% of the receptors coupled to only one family, whereas others displayed more promiscuity by coupling to 2, 3, or 4 families (36%, 25%, and 10%, respectively).

NPY1R (Neuropeptide Y receptor type 1) up-regulates the activity of [this protein] by binding.
  Evidence (PMID 35302493; Homo sapiens, HEK-293A cell; Subtype(s): Gi1; Source: Bouvier; Cell line: HEK293T (Bouvier); % of 1' G protein subtype (GproteinDb merged): 97%): This study describes the development and validation of a genetically encoded ebBRET-based biosensor platform allowing live-cell mapping of GPCR-G protein coupling preferences covering 12 heterotrimeric G proteins. Profiling of 100 therapeutically relevant human GPCRs resulted in 1500 pathway-specific concentration-response curves and revealed a great diversity of coupling profiles ranging from exquisite selectivity to broad promiscuity.In our dataset, which is the first using unmodified GPCRs and Gα proteins (except for Gs), 29% of the receptors coupled to only one family, whereas others displayed more promiscuity by coupling to 2, 3, or 4 families (36%, 25%, and 10%, respectively).

NTSR1 (Neurotensin receptor type 1) up-regulates the activity of [this protein] by binding.
  Evidence (PMID 28341345; Cricetulus longicaudatus, CHO-K1 cell): Altogether, these results reveal for the first time the ability of hNTS1 to directly activate the Gαq-, Gαi1-, GαoA-, and Gα13-mediated signaling pathways

OPRD1 (Delta-type opioid receptor) up-regulates the activity of [this protein] by binding.
  Evidence (PMID 35302493; Homo sapiens, HEK-293A cell; Subtype(s): Gi1; Source: Bouvier; Cell line: HEK293T (Bouvier); % of 1' G protein subtype (GproteinDb merged): 96%): This study describes the development and validation of a genetically encoded ebBRET-based biosensor platform allowing live-cell mapping of GPCR-G protein coupling preferences covering 12 heterotrimeric G proteins. Profiling of 100 therapeutically relevant human GPCRs resulted in 1500 pathway-specific concentration-response curves and revealed a great diversity of coupling profiles ranging from exquisite selectivity to broad promiscuity.In our dataset, which is the first using unmodified GPCRs and Gα proteins (except for Gs), 29% of the receptors coupled to only one family, whereas others displayed more promiscuity by coupling to 2, 3, or 4 families (36%, 25%, and 10%, respectively).
  Evidence (PMID 31160049; Homo sapiens, HEK-293A cell; GPCR-Ga dataset): Here we systematically quantified ligand-induced interactions between 148 GPCRs and all 11 unique G alpha subunit C-termini. For each receptor, we probed chimeric G alpha subunit activation via a transforming growth factor-alpha (TGF alpha) shedding response in HEK293 cells lacking endogenous Gq/11- and G12/13- signaling.   We defined positive coupling if any member of the subfamily scored LogRAi ≥ -1 and negative coupling if all of the members scored LogRAi < -1 (Figure 3A-B). ROC analysis gives AUC = 0.78 (Figure S4A) when considering high-confidence known coupling data and suggested a threshold of LogRAi ≥ -1.0 for defining true couplings.   The score associated to this interaction has a LogRAi ≥ -1.0.

OPRK1 (Kappa-type opioid receptor) up-regulates the activity of [this protein] by binding.
  Evidence (PMID 35302493; Homo sapiens, HEK-293A cell; Subtype(s): Gi1; Source: Bouvier; Cell line: HEK293T (Bouvier); % of 1' G protein subtype (GproteinDb merged): 99%): This study describes the development and validation of a genetically encoded ebBRET-based biosensor platform allowing live-cell mapping of GPCR-G protein coupling preferences covering 12 heterotrimeric G proteins. Profiling of 100 therapeutically relevant human GPCRs resulted in 1500 pathway-specific concentration-response curves and revealed a great diversity of coupling profiles ranging from exquisite selectivity to broad promiscuity.In our dataset, which is the first using unmodified GPCRs and Gα proteins (except for Gs), 29% of the receptors coupled to only one family, whereas others displayed more promiscuity by coupling to 2, 3, or 4 families (36%, 25%, and 10%, respectively).
  Evidence (PMID 31160049; Homo sapiens, HEK-293A cell; GPCR-Ga dataset): Here we systematically quantified ligand-induced interactions between 148 GPCRs and all 11 unique G alpha subunit C-termini. For each receptor, we probed chimeric G alpha subunit activation via a transforming growth factor-alpha (TGF alpha) shedding response in HEK293 cells lacking endogenous Gq/11- and G12/13- signaling.   We defined positive coupling if any member of the subfamily scored LogRAi ≥ -1 and negative coupling if all of the members scored LogRAi < -1 (Figure 3A-B). ROC analysis gives AUC = 0.78 (Figure S4A) when considering high-confidence known coupling data and suggested a threshold of LogRAi ≥ -1.0 for defining true couplings.   The score associated to this interaction has a LogRAi ≥ -1.0.

OPRL1 (Nociceptin receptor) up-regulates the activity of [this protein] by binding.
  Evidence (PMID 31160049; Homo sapiens; GPCR-Ga dataset): Here we systematically quantified ligand-induced interactions between 148 GPCRs and all 11 unique G alpha subunit C-termini. For each receptor, we probed chimeric G alpha subunit activation via a transforming growth factor-alpha (TGF alpha) shedding response in HEK293 cells lacking endogenous Gq/11- and G12/13- signaling.   We defined positive coupling if any member of the subfamily scored LogRAi ≥ -1 and negative coupling if all of the members scored LogRAi < -1 (Figure 3A-B). ROC analysis gives AUC = 0.78 (Figure S4A) when considering high-confidence known coupling data and suggested a threshold of LogRAi ≥ -1.0 for defining true couplings.   The score associated to this interaction has a LogRAi ≥ -1.0.
  Evidence (PMID 35302493; Homo sapiens, HEK-293A cell; Subtype(s): Gi1; Source: Bouvier; Cell line: HEK293T (Bouvier); % of 1' G protein subtype (GproteinDb merged): 93%): This study describes the development and validation of a genetically encoded ebBRET-based biosensor platform allowing live-cell mapping of GPCR-G protein coupling preferences covering 12 heterotrimeric G proteins. Profiling of 100 therapeutically relevant human GPCRs resulted in 1500 pathway-specific concentration-response curves and revealed a great diversity of coupling profiles ranging from exquisite selectivity to broad promiscuity.In our dataset, which is the first using unmodified GPCRs and Gα proteins (except for Gs), 29% of the receptors coupled to only one family, whereas others displayed more promiscuity by coupling to 2, 3, or 4 families (36%, 25%, and 10%, respectively).

Regulated entity: GNAI1 (part 4 of 5)
Identifier: P63096
Protein name: Guanine nucleotide-binding protein G(i) subunit alpha-1